RPA2 (Homo sapiens): relations recorded in PhosphoSitePlus

RPA2 has its phosphorylation controlled by ATM [PMID 9139719, 9295339, 14872059, 15060176, 17035231, 17928296 and 21 more]; ATR [PMID 9139719, 9295339, 14872059, 15060176, 17035231, 17928296 and 47 more]; CDK1 [PMID 9139719, 9295339, 17035231, 17928296, 18289945, 19671522 and 43 more]; CDK2 [PMID 9139719, 9295339, 17035231, 17928296, 18289945, 19671522 and 43 more]; CDK5 [PMID 9139719, 9295339, 17035231, 17928296, 18289945, 19671522 and 43 more]; PRKDC [PMID 9139719, 9295339, 14872059, 15060176, 16872911, 17035231 and 77 more].
RPA2 has its state changed by ATM [PMID 9139719, 9295339, 14872059, 15060176, 17035231, 17928296 and 23 more]; ATR [PMID 9139719, 9295339, 14872059, 15060176, 16943440, 17035231 and 55 more].